Pathway figure: Suggested schematic illustration of the mechanism by which crocin could induce cell survival and exert anti-oxidative and anti-inflammatory effects in stressed cardiomyocytes
Paper: Functional Mechanisms of Dietary Crocin Protection in Cardiovascular Models under Oxidative Stress. Sepideh Zununi Vahed, et al. Pharmaceutics. 2024 Jul;16(7). PMC11280316, F8
Possible Homo sapiens genes, matched automatically to the figure's text: MMD, BAX, TLR4, MYD88, PTEN, KEAP1, MTOR, F3, NQO1

Caption: Suggested schematic illustration of the mechanism by which crocin could induce cell survival and exert anti-oxidative and anti-inflammatory effects in stressed cardiomyocytes. In response to the treatment of AAPH and H2O2, crocin represents antioxidant and anti-inflammatory properties through activation of Nrf2 and inhibition of NF-κB, respectively. Activation of Nrf2 is required for the cellular antioxidant activity of crocin. In response to the AAPH-induced stress, crocin acts as a free radical scavenger, and it somehow modulates Nrf2/HO1/NQO1 expression. Inhibition of NF-κB, either through TLR4 and MYD88 or other related signaling, decreases transcription of pro-inflammatory genes and miR-21 and overall declines inflammation. Moreover, crocin hinders PTEN from surviving cells against oxidative stress. A decreased level of PTEN significantly induces AKT expression at both transcriptional and translational levels, which stimulates mTOR signaling and leads to cell proliferation and survival. Moreover, crocin induces anti-apoptotic factors to block mitochondrial-induced cell apoptosis. Since AAPH induces ROS in the cell membrane and cytoplasm but not directly in mitochondria, the molecular signaling pathway induced by AAPH may be different from H2O2; therefore, it is rational to observe differences in gene expression levels in response to crocin treatment in AAPH and H2O2-induced stressed-out cardiomyocytes (see text). mTOR: protein kinase mammalian target of rapamycin, TLR4: tool-like receptor 4, Nrf-2: nuclear factor-erythroid 2-related factor 2, HO-1: heme oxygenase-1, NQO1: NAD quinone oxidoreductase 1, ROS: reactive oxygen species
